The Asp biosynthetic pathway and Lys degradation  pathway in plants
Aspartate Kinase 2. A Candidate Gene of a Quantitative Trait  Locus Influencing Free Amino Acid Content in Maize  Endosperm. Xuelu Wang, et al. Plant Physiol. 2001 Apr;125(4):1778-1787. PMC88834, F1

The Asp biosynthetic pathway and Lys degradation pathway in plants. Plus (+) and minus (−) signs indicate the stimulation and inhibition of enzyme activity. AK is feedback regulated by Lys and Thr, dihydrodipicolinate synthase (DHDPS) is feedback regulated by Lys alone, HSDH is feedback regulated by Thr, and Lys can activate LKR activity. SDH, Sacchropine dehydrogenase.

Automatic matches of the figure's words to Homo sapiens gene names (unchecked): SDHB
